A drug

Properties
Formula: C18H37N5O10. xH2SO4

Efficacy
Antibacterial, Protein biosynthesis inhibitor

Targets
30S ribosomal subunit

Pathways of the targets
Ribosome (ko03010)

Class
Antibacterial
DG01447  Aminoglycoside antibiotic

The drug described above: Bekanamycin sulfate (JP18)
KEGG drug D01868
Also called: AKM; Kanendomycin (TN)

Classification
Anatomical Therapeutic Chemical (ATC) classification > J ANTIINFECTIVES FOR SYSTEMIC USE > J01 ANTIBACTERIALS FOR SYSTEMIC USE > J01G AMINOGLYCOSIDE ANTIBACTERIALS > J01GB Other aminoglycosides > J01GB13 Bekanamycin
Drug groups > Antibacterial > DG01447  Aminoglycoside antibiotic > DG00615  Bekanamycin
Antimicrobials > Antibacterials > Protein biosynthesis inhibitor > Aminoglycoside
Drugs listed in the Japanese Pharmacopoeia > Chemicals

Comment
ATC code: J01GB13
Chemical structure group: DG00615

Cross-references
PubChem: 7848930
LigandBox: D01868
